Menaquinone biosynthesis in Salmonella choleraesuis (strain SC-B67)

Class: Quinol/quinone metabolism

Member: o-succinylbenzoate synthase, gene menC (SCH_2306), UniProt Q57M50, EC 4.2.1.113
  (1R,6R)-6-hydroxy-2-succinyl-cyclohexa-2,4-diene-1-carboxylate = 2-succinylbenzoate + H2O [RHEA:10196]
  Cofactors: a divalent metal cation
  Function: Converts 2-succinyl-6-hydroxy-2,4-cyclohexadiene-1-carboxylate (SHCHC) to 2-succinylbenzoate (OSB).
  Evidence for the pathway: by sequence model
Member: 2-succinyl-5-enolpyruvyl-6-hydroxy-3-cyclohexene-1-carboxylate synthase, gene menD (SCH_2309), UniProt Q57M47, EC 2.2.1.9
  isochorismate + 2-oxoglutarate + H(+) = 5-enolpyruvoyl-6-hydroxy-2-succinyl-cyclohex-3-ene-1-carboxylate + CO2 [RHEA:25593]
  Cofactors: Mg(2+), Mn(2+), thiamine diphosphate
  Evidence for the pathway: by sequence model
Member: 2-succinyl-6-hydroxy-2,4-cyclohexadiene-1-carboxylate synthase, gene menH (SCH_2308), UniProt Q57M48, EC 4.2.99.20
  5-enolpyruvoyl-6-hydroxy-2-succinyl-cyclohex-3-ene-1-carboxylate = (1R,6R)-6-hydroxy-2-succinyl-cyclohexa-2,4-diene-1-carboxylate + pyruvate [RHEA:25597]
  Evidence for the pathway: by sequence model

Sub-pathway: menaquinol from 1,4-dihydroxy-2-naphthoate
Step 2 of 2: Ubiquinone/menaquinone biosynthesis C-methyltransferase UbiE, gene ubiE (SCH_3868), UniProt Q57HN8, EC 2.1.1.163, 2.1.1.201
  a 2-demethylmenaquinol + S-adenosyl-L-methionine = a menaquinol + S-adenosyl-L-homocysteine + H(+) [RHEA:42640]
  a 2-methoxy-6-(all-trans-polyprenyl)benzene-1,4-diol + S-adenosyl-L-methionine = a 5-methoxy-2-methyl-3-(all-trans-polyprenyl)benzene-1,4-diol + S-adenosyl-L-homocysteine + H(+) [RHEA:28286]
  Function: Methyltransferase required for the conversion of demethylmenaquinol (DMKH2) to menaquinol (MKH2) and the conversion of 2-polyprenyl-6-methoxy-1,4-benzoquinol (DDMQH2) to 2-polyprenyl-3-methyl-6-methoxy-1,4-benzoquinol (DMQH2).
  Evidence for the pathway: by sequence model
